Organism: Homo sapiens
Source: CellChatDB v2

Ligand -> receptor pairs (+ joins subunits):
DSPP -> ITGAV+ITGB1 (ecm-receptor; KEGG: hsa04512)
DSPP -> ITGAV+ITGB6 (ecm-receptor; KEGG: hsa04512)

Ligand-side genes: DSPP (Dentin sialophosphoprotein)
Receptor genes: ITGAV (Integrin alpha-V); ITGB1 (Integrin beta-1); ITGB6 (Integrin beta-6)

Signalling family: DSPP signalling